MECP2 regulates transcription of neuronal ligands

Organism: Homo sapiens
Source: Reactome R-HSA-9022702

Parent pathway: Transcriptional Regulation by MECP2

Ligands regulated by MECP2 include BDNF (reviewed by Li and Pozzo Miller 2014, and KhorshidAhmad et al. 2016), CRH (McGill et al. 2006, Samaco et al. 2012), SST (Somatostatin) (Chahrour et al. 2008), and DLL1 (Li et al. 2014).
References, PMID: 18511691, 22231481, 25579386, 17108082, 25420914, 23597512

Steps in order:

1. MECP2:SIN3A complex binds the promoter of the BDNF gene
Based on studies in mice, the complex of MECP2, SIN3A and HDAC1 binds one of several alternative promoters of the brain-derived neurotrophic factor (BDNF) gene, the promoter in front of the BDNF exon IV (Martinowich et al. 2003). This promoter is homologous to the promoter in front of the rat Bdnf exon III, which was also shown to be occupied by Mecp2 (Chen et al. 2003).
Reaction: MECP2:SIN3A:HDAC1 + BDNF gene → MECP2:SIN3A:HDAC1:BDNF gene
Takes place in: nucleoplasm
Where:
  MECP2:SIN3A:HDAC1 = complex of MECP2, SIN3A:HDAC1 homodimer
  MECP2 = any of MECP2A, MECP2B
  SIN3A:HDAC1 homodimer = complex of HDAC1 homodimer, SIN3A
  HDAC1 homodimer = complex of 2 HDAC1
  MECP2:SIN3A:HDAC1:BDNF gene = complex of MECP2:SIN3A:HDAC1, BDNF gene
References, PMID: 14593183, 14593184
Followed by: step 2

2. BDNF gene transcription
Binding of MECP2 to the promoter of the BDNF gene represses BDNF transcription in unstimulated neurons, tying BDNF expression with neuronal membrane depolarization (Chen et al. 2003, Martinowich et al. 2003). BDNF encodes Brain-derived neurotrophic factor. MECP2-mediated recruitment of the histone deacetylase (HDAC) containing SIN3A co-repressor complex is thought to induce histone deacetylation at the BDNF promoter, invoking BDNF gene silencing (Martinowich et al. 2003).
Surprisingly, MECP2 deficiency in Rett syndrome results in an overall decreased expression of BDNF (Klein et al. 2007, Chahrour et al. 2008, Fyffe et al. 2008). One proposed mechanism is indirect, through the loss of MECP2-mediated repression of REST and RCOR1 (CoREST) genes, as REST and RCOR1 act as repressors of BDNF transcription from promoter 1 (Abuhatzira et al. 2007). Previously, it was reported that the CoREST complex also represses transcription of Bdnf from the Mecp2-binding murine promoter 4 (corresponding to human MECP2-binding BDNF promoter 3) (Ballas et al. 2005).
For detailed review of dual regulation of BDNF transcription by MECP2, please refer to Li and Pozzo-Miller 2014, and KhorashidAhmad et al. 2016.
Deficit in Bdnf expression in Mecp2 null mice results in downregulation of Igf1 expression through a microRNA-dependent pathway regulated by Bdnf signaling. Induction of signaling by the beta2-adrenegic receptor can restore Igf1 expression in Mecp2 null mice (Mellios et al. 2014).
Reaction: BDNF gene [nucleoplasm] → BDNF [extracellular region]
Positive regulators: MECP2 [nucleoplasm]
Inhibitors (-): MECP2:SIN3A:HDAC1:BDNF gene [nucleoplasm] (active unit: MECP2:SIN3A:HDAC1:HDAC2)
References, PMID: 18817733, 14593183, 18511691, 17994015, 18075316, 15907476, 24958851, 25579386, 14593184, 23597512

3. MECP2 binds CRH gene promoter
Based on studies in mice, MECP2 binds to the promoter of the CRH gene, encoding corticotropin-releasing hormone (corticoliberin) (McGill et al. 2006, Samaco et al. 2012). MECP2 preferentially binds to the CRH promoter with a repressive dimethylation of histone H3 (McGill et al. 2006).
Reaction: MECP2 + CRH gene → MECP2:CRH gene
Takes place in: nucleoplasm
Where:
  MECP2:CRH gene = complex of MECP2, CRH gene
Followed by: step 4

4. CRH gene expression is repressed by MECP2
Based on studies in mice, MECP2 represses transcription from the CRH gene promoter (McGill et al. 2006). Mice with the loss of function of Mecp2 exhibit overexpression of Crh (McGill et al. 2006). Surprisingly, mice with Mecp2 gene duplication, which serve as a model for the MECP2 duplication syndrome, also overexpress Crh (Samaco et al. 2012).
Reaction: CRH gene [nucleoplasm] → CRH [extracellular region]
Inhibitors (-): MECP2:CRH gene [nucleoplasm] (active unit: MECP2)
References, PMID: 22231481, 17108082

5. MECP2 binds DLL1 gene promoter
Based on studies in mice, MECP2 binds the promoter of DLL1 gene, encoding NOTCH ligand Delta 1. Binding of MECP2 to the DLL1 gene promoter is inhibited by AURKB-mediated phosphorylation of MECP2 at serine residue S423 (Li et al. 2014).
Reaction: MECP2 + DLL1 gene → MECP2:DLL1 gene
Takes place in: nucleoplasm
Where:
  MECP2:DLL1 gene = complex of MECP2, DLL1 gene
References, PMID: 25420914
Followed by: step 6

6. DLL1 gene expression is inhibited by MECP2
Based on studies in mice, increased MECP2 occupancy of the DLL1 gene promoter, encoding NOTCH ligand Delta 1, correlates with decreased transcription of DLL1. MECP2 therefore inhibits DLL1 transcription (Li et al. 2014).
Reaction: DLL1 gene [nucleoplasm] → DLL1 [plasma membrane]
Inhibitors (-): MECP2:DLL1 gene [nucleoplasm] (active unit: MECP2)
References, PMID: 25420914

7. MECP2:CREB1 binds SST gene promoter
Based on studies in mice, the complex of MECP2 and CREB1 binds the promoter region of the STT gene, encoding somatostatin (Chahrour et al. 2008).
Reaction: MECP2:p-S133-CREB1 + SST gene → MECP2:p-S133-CREB1:SST gene
Takes place in: nucleoplasm
Where:
  MECP2:p-S133-CREB1 = complex of MECP2, phospho-CREB dimer
  phospho-CREB dimer = complex of 2 p-S133-CREB1
  p-S133-CREB1: with O-phospho-L-serine at 133
  MECP2:p-S133-CREB1:SST gene = complex of MECP2:p-S133-CREB1, SST gene
References, PMID: 18511691
Follows, from another pathway: MECP2 binds CREB1 (in Regulation of MECP2 expression and activity)
Followed by: step 8

8. SST gene expression is stimulated by MECP2 and CREB1
Based on studies in mice, transcription of the SST gene, encoding somatostatin, is synergistically stimulated by MECP2 and CREB1, which form a complex at the SST promoter (Chahrour et al. 2008).
Reaction: SST gene [nucleoplasm] → Somatostatin [extracellular region]
Positive regulators: MECP2:p-S133-CREB1:SST gene [nucleoplasm] (active unit: MECP2:p-S133-CREB1)
Where:
  Somatostatin = any of SST(103-116), SST(89-116)
References, PMID: 18511691

Participating genes (8): BDNF, CREB1, CRH, DLL1, HDAC1, MECP2, SIN3A, SST